Organism: Homo sapiens

Subunits
Serine/threonine-protein phosphatase 6 regulatory ankyrin repeat subunit A (ANKRD28, UniProt O15084). Putative regulatory subunit of protein phosphatase 6 (PP6) that may be involved in the recognition of phosphoprotein substrates. Involved in the PP6-mediated dephosphorylation of NFKBIE opposing its degradation in response to TNF-alpha. Selectively inhibits the phosphatase activity of PPP1C. Targets PPP1C to modulate HNRPK phosphorylation.
F-box/WD repeat-containing protein 1A (BTRC, UniProt Q9Y297). Substrate recognition component of a SCF (SKP1-CUL1-F-box protein) E3 ubiquitin-protein ligase complex which mediates the ubiquitination and subsequent proteasomal degradation of target proteins. Recognizes and binds to phosphorylated target proteins. SCF(BTRC) mediates the ubiquitination of CTNNB1 and participates in Wnt signaling. SCF(BTRC) mediates the ubiquitination of NFKBIA, NFKBIB and NFKBIE; the degradation frees the associated NFKB1 to translocate into the nucleus and to activate transcription. Ubiquitination of NFKBIA occurs at 'Lys-21' and 'Lys-22'. SCF(BTRC) mediates the ubiquitination of phosphorylated NFKB1/nuclear factor NF-kappa-B p105 subunit, ATF4, CDC25A, DLG1, FBXO5, PER1, SMAD3, SMAD4, SNAI1 and probably NFKB2. Has an essential role in the control of the clock-dependent transcription via degradation of phosphorylated PER1 and PER2. May be involved in ubiquitination and subsequent proteasomal degradation through a DBB1-CUL4 E3 ubiquitin-protein ligase. Required for activation of NFKB-mediated transcription by IL1B, MAP3K14, MAP3K1, IKBKB and TNF. Required for proteolytic processing of GLI3.
Inhibitor of nuclear factor kappa-B kinase subunit alpha (CHUK, UniProt O15111), EC 2.7.11.10. Acts as part of the IKK complex in the conventional pathway of NF-kappa-B activation and phosphorylates inhibitors of NF-kappa-B thus leading to the dissociation of the inhibitor/NF- kappa-B complex and ultimately the degradation of the inhibitor. As part of the non-canonical pathway of NF-kappa-B activation, the MAP3K14-activated CHUK/IKKA homodimer phosphorylates NFKB2/p100 associated with RelB, inducing its proteolytic processing to NFKB2/p52 and the formation of NF-kappa-B RelB-p52 complexes. Also phosphorylates NCOA3. Phosphorylates 'Ser-10' of histone H3 at NF- kappa-B-regulated promoters during inflammatory responses triggered by cytokines
Cullin-1 (CUL1, UniProt Q13616). Core component of multiple cullin-RING-based SCF (SKP1-CUL1-F-box protein) E3 ubiquitin-protein ligase complexes, which mediate the ubiquitination of proteins involved in cell cycle progression, signal transduction and transcription. In the SCF complex, serves as a rigid scaffold that organizes the SKP1-F-box protein and RBX1 subunits. May contribute to catalysis through positioning of the substrate and the ubiquitin-conjugating enzyme. The E3 ubiquitin-protein ligase activity of the complex is dependent on the neddylation of the cullin subunit and exchange of the substrate recognition component is mediated by TIP120A/CAND1. The functional specificity of the SCF complex depends on the F-box protein as substrate recognition component. SCF(BTRC) and SCF(FBXW11) direct ubiquitination of CTNNB1 and participate in Wnt signaling. SCF(FBXW11) directs ubiquitination of phosphorylated NFKBIA. SCF(BTRC) directs ubiquitination of NFKBIB, NFKBIE, ATF4, SMAD3, SMAD4, CDC25A, FBXO5 and probably NFKB2. SCF(SKP2) directs ubiquitination of phosphorylated CDKN1B/p27kip and is involved in regulation of G1/S transition. SCF(SKP2) directs ubiquitination of ORC1, CDT1, RBL2, ELF4, CDKN1A, RAG2, FOXO1A, and probably MYC and TAL1. SCF(FBXW7) directs ubiquitination of cyclin E, NOTCH1 released notch intracellular domain (NICD), and probably PSEN1. SCF(FBXW2) directs ubiquitination of GCM1. SCF(FBXO32) directs ubiquitination of MYOD1. SCF(FBXO7) directs ubiquitination of BIRC2 and DLGAP5. SCF(FBXO33) directs ubiquitination of YBX1. SCF(FBXO1) directs ubiquitination of BCL6 and DTL but does not seem to direct ubiquitination of TP53. SCF(BTRC) mediates the ubiquitination of NFKBIA at 'Lys-21' and 'Lys-22'; the degradation frees the associated NFKB1-RELA dimer to translocate into the nucleus and to activate transcription. SCF(CCNF) directs ubiquitination of CCP110. SCF(FBXL3) and SCF(FBXL21) direct ubiquitination of CRY1 and CRY2. SCF(FBXO9) direct ubiquitination of TTI1 and TELO2. SCF(FBXO10) directs ubiquitination of BCL2.
Inhibitor of nuclear factor kappa-B kinase subunit epsilon (IKBKE, UniProt Q14164), EC 2.7.11.10. Phosphorylates inhibitors of NF-kappa-B thus leading to the dissociation of the inhibitor/NF-kappa-B complex and ultimately the degradation of the inhibitor. May play a special role in the immune response. Protects cells against DNA damage- induced cell death
Nuclear factor NF-kappa-B p100 subunit (NFKB2, UniProt Q00653)
Serine/threonine-protein phosphatase 6 catalytic subunit (PPP6C, UniProt O00743), EC 3.1.3.16. Catalytic subunit of protein phosphatase 6 (PP6). PP6 is a component of a signaling pathway regulating cell cycle progression in response to IL2 receptor stimulation. N-terminal domain restricts G1 to S phase progression in cancer cells, in part through control of cyclin D1. Downregulates MAP3K7 kinase activation of the IL1 signaling pathway by dephosphorylation of MAP3K7.
Proto-oncogene c-Rel (REL, UniProt Q04864). Proto-oncogene that may play a role in differentiation and lymphopoiesis. NF-kappa-B is a pleiotropic transcription factor which is present in almost all cell types and is involved in many biological processed such as inflammation, immunity, differentiation, cell growth, tumorigenesis and apoptosis. NF-kappa-B is a homo- or heterodimeric complex formed by the Rel-like domain-containing proteins RELA/p65, RELB, NFKB1/p105, NFKB1/p50, REL and NFKB2/p52. The dimers bind at kappa-B sites in the DNA of their target genes and the individual dimers have distinct preferences for different kappa-B sites that they can bind with distinguishable affinity and specificity. Different dimer combinations act as transcriptional activators or repressors, respectively. NF-kappa-B is controlled by various mechanisms of post-translational modification and subcellular compartmentalization as well as by interactions with other cofactors or corepressors. NF-kappa-B complexes are held in the cytoplasm in an inactive state complexed with members of the NF-kappa-B inhibitor (I-kappa-B) family. In a conventional activation pathway, I-kappa-B is phosphorylated by I-kappa-B kinases (IKKs) in response to different activators, subsequently degraded thus liberating the active NF-kappa-B complex which translocates to the nucleus. The NF-kappa-B heterodimer RELA/p65-c-Rel is a transcriptional activator.
Transcription factor p65 (RELA, UniProt Q04206). NF-kappa-B is a pleiotropic transcription factor present in almost all cell types and is the endpoint of a series of signal transduction events that are initiated by a vast array of stimuli related to many biological processes such as inflammation, immunity, differentiation, cell growth, tumorigenesis and apoptosis. NF-kappa-B is a homo- or heterodimeric complex formed by the Rel-like domain-containing proteins RELA/p65, RELB, NFKB1/p105, NFKB1/p50, REL and NFKB2/p52 and the heterodimeric p65-p50 complex appears to be most abundant one. The dimers bind at kappa-B sites in the DNA of their target genes and the individual dimers have distinct preferences for different kappa-B sites that they can bind with distinguishable affinity and specificity. Different dimer combinations act as transcriptional activators or repressors, respectively. NF-kappa-B is controlled by various mechanisms of post-translational modification and subcellular compartmentalization as well as by interactions with other cofactors or corepressors. NF-kappa-B complexes are held in the cytoplasm in an inactive state complexed with members of the NF-kappa-B inhibitor (I-kappa-B) family. In a conventional activation pathway, I-kappa-B is phosphorylated by I-kappa-B kinases (IKKs) in response to different activators, subsequently degraded thus liberating the active NF-kappa-B complex which translocates to the nucleus. NF-kappa-B heterodimeric p65-p50 and p65-c-Rel complexes are transcriptional activators. The NF-kappa-B p65-p65 complex appears to be involved in invasin-mediated activation of IL-8 expression. The inhibitory effect of I-kappa-B upon NF-kappa-B the cytoplasm is exerted primarily through the interaction with p65. p65 shows a weak DNA-binding site which could contribute directly to DNA binding in the NF-kappa-B complex. Associates with chromatin at the NF-kappa-B promoter region via association with DDX1. Essential for cytokine gene expression in T-cells (PubMed:15790681).
Serine/threonine-protein phosphatase 6 regulatory subunit 1 (PPP6R1, UniProt Q9UPN7). Regulatory subunit of protein phosphatase 6 (PP6). May function as a scaffolding PP6 subunit. Involved in the PP6-mediated dephosphorylation of NFKBIE opposing its degradation in response to TNF-alpha.
Serine/threonine-protein phosphatase 6 regulatory subunit 2 (PPP6R2, UniProt O75170). Regulatory subunit of protein phosphatase 6 (PP6). May function as a scaffolding PP6 subunit. Involved in the PP6-mediated dephosphorylation of NFKBIE opposing its degradation in response to TNF-alpha.
S-phase kinase-associated protein 1 (SKP1, UniProt P63208). Essential component of the SCF (SKP1-CUL1-F-box protein) ubiquitin ligase complex, which mediates the ubiquitination of proteins involved in cell cycle progression, signal transduction and transcription. In the SCF complex, serves as an adapter that links the F-box protein to CUL1. The functional specificity of the SCF complex depends on the F-box protein as substrate recognition component. SCF(BTRC) and SCF(FBXW11) direct ubiquitination of CTNNB1 and participate in Wnt signaling. SCF(FBXW11) directs ubiquitination of phosphorylated NFKBIA. SCF(BTRC) directs ubiquitination of NFKBIB, NFKBIE, ATF4, SMAD3, SMAD4, CDC25A, FBXO5 and probably NFKB2. SCF(SKP2) directs ubiquitination of phosphorylated CDKN1B/p27kip and is involved in regulation of G1/S transition. SCF(SKP2) directs ubiquitination of ORC1, CDT1, RBL2, ELF4, CDKN1A, RAG2, FOXO1A, and probably MYC and TAL1. SCF(FBXW7) directs ubiquitination of cyclin E, NOTCH1 released notch intracellular domain (NICD), and probably PSEN1. SCF(FBXW2) directs ubiquitination of GCM1. SCF(FBXO32) directs ubiquitination of MYOD1. SCF(FBXO7) directs ubiquitination of BIRC2 and DLGAP5. SCF(FBXO33) directs ubiquitination of YBX1. SCF(FBXO11) directs ubiquitination of BCL6 and DTL but does not seem to direct ubiquitination of TP53. SCF(BTRC) mediates the ubiquitination of NFKBIA at 'Lys-21' and 'Lys-22'; the degradation frees the associated NFKB1-RELA dimer to translocate into the nucleus and to activate transcription. SCF(CCNF) directs ubiquitination of CCP110. SCF(FBXL3) and SCF(FBXL21) direct ubiquitination of CRY1 and CRY2. SCF(FBXO9) direct ubiquitination of TTI1 and TELO2. SCF(FBXO10) direct ubiquitination of BCL2.

Enzyme or complex: TNF-alpha/NF-kappa B signaling complex (CHUK, BTRC, NFKB2, PPP6C, REL, CUL1, IKBKE, SAPS2, SAPS1, ANKRD28, RELA, SKP1)